Organism: Homo sapiens

Ligands in cell-cell communication lists:
- APP (Amyloid-beta precursor protein): listed by EMBRACE (via LIANA), LRdb, OmniPath ligrecextra, Ramilowski 2015, iTALK; putative

Receptor: SLC45A3
Protein name: Solute carrier family 45 member 3